Regulon: Anr regulon
Species: Pseudomonas putida KT2440
Database: CollecTF
Regulator gene: Q88F34

Activated targets (4):
Operon PP_4250 to PP_4253
  - PP_4250: site TTGATCCCCGTCAA at NC_002947.3:4835904-4835917, Ad-hoc quantitative phenotype observation, DNAse footprinting, qRT-PCR [RNA], Visual sequence inspection, PMID 18341582
  - PP_4251
  - PP_4252
  - PP_4253

Repressed targets (7):
Operon PP_0813 to PP_0816
  - PP_0813: site TTGATCCAGATCAA at NC_002947.3:949729-949742, DNAse footprinting, EMSA, qRT-PCR [RNA], Visual sequence inspection, PMID 18341582
  - PP_0812: site TTGAGGCCTATCAA at NC_002947.3:949768-949781, DNAse footprinting, EMSA, qRT-PCR [RNA], PMID 18341582
  - PP_0814
  - PP_0815
  - PP_0816
Operon PP_4651 to PP_4650
  - PP_4651: site TTGATCTGGGTCAA at NC_002947.3:5276840-5276853, DNAse footprinting, EMSA, qRT-PCR [RNA], Visual sequence inspection, PMID 18341582; site TCGTTCCAGATCAA at NC_002947.3:5276826-5276839, DNAse footprinting, EMSA, qRT-PCR [RNA], Visual sequence inspection, PMID 18341582
  - PP_4650
